Type: protein
Organism: Homo sapiens

Targets:
[this protein] up-regulates the activity of EPHB1 by binding. PMID 26319181
[this protein] up-regulates RAF1 by binding. PMID 15845549
[this protein] up-regulates RASSF1 by binding. PMID 22830020

Regulator: CNKSR1
Identifier: Q969H4
Protein name: Connector enhancer of kinase suppressor of ras 1